ferredoxin:CoB-CoM heterodisulfide reductase
Rhea reaction RHEA:55160

Enzyme classification: EC 1.8.7.3, ferredoxin:CoB-CoM heterodisulfide reductase
Equation: coenzyme B + coenzyme M + 2 oxidized [2Fe-2S]-[ferredoxin] = coenzyme M-coenzyme B heterodisulfide + 2 reduced [2Fe-2S]-[ferredoxin] + 2 H(+)
Left side:
- coenzyme B [coenzyme B(3−)]: CHEBI:58596; formula C11H19NO7PS, charge -3; SMILES C[C@@H](OP(=O)([O-])[O-])[C@H](NC(=O)CCCCCCS)C(=O)[O-]
- coenzyme M [coenzyme M(1−)]: CHEBI:58319; formula C2H5O3S2, charge -1; SMILES O=S(=O)([O-])CCS
- 2 x oxidized [2Fe-2S]-[ferredoxin]: GENERIC:10000; reactive part [2Fe-2S](2+) (CHEBI:33737)
Right side:
- coenzyme M-coenzyme B heterodisulfide [CoM-S-S-CoB(4−)]: CHEBI:58411; formula C13H22NO10PS3, charge -4; SMILES C[C@@H](OP(=O)([O-])[O-])[C@H](NC(=O)CCCCCCSSCCS(=O)(=O)[O-])C(=O)[O-]
- 2 x reduced [2Fe-2S]-[ferredoxin]: GENERIC:10001; reactive part [2Fe-2S](1+) (CHEBI:33738)
- 2 x H(+) [hydron]: CHEBI:15378; formula H, charge 1; SMILES [H+]
Reaction SMILES (left to right): C[C@@H](OP(=O)([O-])[O-])[C@H](NC(=O)CCCCCCS)C(=O)[O-].O=S(=O)([O-])CCS.S1[Fe+]S[Fe+]1.S1[Fe+]S[Fe+]1>>C[C@@H](OP(=O)([O-])[O-])[C@H](NC(=O)CCCCCCSSCCS(=O)(=O)[O-])C(=O)[O-].S1[Fe]S[Fe+]1.S1[Fe]S[Fe+]1.[H+].[H+]
Status: approved, chemically balanced.
Cross-references: KEGG R11931; MetaCyc RXN-18520

Enzymes curated in Swiss-Prot (9 proteins, 2 organisms):
- Methanosarcina acetivorans (strain ATCC 35395 / DSM 2834 / JCM 12185 / C2A): hdrB2, Ferredoxin/F(420)H(2)-dependent CoB-CoM heterodisulfide reductase subunit B (Q8TIB8; experimental; PMID:28174314); hdrC2, Ferredoxin/F(420)H(2)-dependent CoB-CoM heterodisulfide reductase subunit C (Q8TIB9; experimental; PMID:28174314); hdrA1, Ferredoxin:CoB-CoM heterodisulfide reductase subunit A (Q8TLB0; curator inference; PMID:19968794); hdrC1, Ferredoxin:CoB-CoM heterodisulfide reductase subunit C (Q8TLB1; curator inference; PMID:19968794); hdrB1, Ferredoxin:CoB-CoM heterodisulfide reductase subunit B (Q8TLB2; curator inference; PMID:19968794); hdrA2, Ferredoxin/F(420)H(2)-dependent CoB-CoM heterodisulfide reductase subunit A (Q8TM02; experimental; PMID:28174314)
- Methanosarcina mazei (strain ATCC BAA-159 / DSM 3647 / Goe1 / Go1 / JCM 11833 / OCM 88) (Methanosarcina frisia): hdrB, Ferredoxin:CoB-CoM heterodisulfide reductase subunit B (Q8PY83; by similarity); hdrC, Ferredoxin:CoB-CoM heterodisulfide reductase subunit C (Q8PY84; by similarity); hdrA, Ferredoxin:CoB-CoM heterodisulfide reductase subunit A (Q8Q0T0; by similarity)

Literature: PMID:28174314, PMID:19968794
